Ivermectin Drug Metabolism Action Pathway (PW144718)

Organism: Homo sapiens
Category: Drug Action

Compounds and other labels in the diagram:
Ivermectin